The mechanisms through which the nutritional supplements discussed in the present review may function to promote skeletal muscle adaptation
Nutritional Supplements to Support Resistance Exercise in Countering the Sarcopenia of Aging. James McKendry, et al. Nutrients. 2020 Jul;12(7):2057. PMC7399875, F2

Schematic illustration of the mechanisms through which the nutritional supplements discussed in the present review may function to promote skeletal muscle adaptation. Leucine has been shown to independently activate the mammalian target of rapamycin (mTOR) signaling pathway through binding to Sestrin2, which increases protein synthesis. Omega-3 polyunsaturated fatty acids (n3-PUFA)—especially eicosapentaenoic acid (EPA) and docosahexaenoic acid (DHA)—serve as a component of phospholipids in muscle membranes, and not only enhance protein kinase activity, but also improve mitochondrial respiratory sensitivity to ADP. Vitamin D is metabolized to the active form, 1,25(OH)2D3, via the liver and kidney, and vitamin D deficiency is associated with impaired skeletal muscle function. Creatine has been shown to enhance resistance exercise performance, which stimulates anabolism through its integral role in the phosphocreatine energy system. Non-steroidal anti-inflammatory drugs (NSAID) reduce inflammation and oxidative stress, which may contribute to muscle loss in older adults. ADP, adenosine di-phosphate; ATP, adenosine tri-phosphate; A, adenosine; P, phosphate; E, energy; COX, cyclo-oxygenase; Leu, leucine; 4EBP1, eukaryotic initiation factor 4E binding protein 1.
